ZDHHC9 (zinc finger, DHHC-type containing 9)
Signalling relations curated in SPIKE. Organism: Homo sapiens.

- Downstream: ZDHHC9 activates (+) HRAS. modified by palmitoylation [Arozarena 2011, PMID 21779492]
- Downstream: ZDHHC9 activates (+) NRAS. modified by palmitoylation [Arozarena 2011, PMID 21779492]